Organism: Mus musculus
Source: miRTarBase
Content: experimentally tested microRNA to target interactions; genes are those of the organism named

Repressed targets with strong evidence (13):
- Itga11 (integrin alpha 11): In situ hybridization, Luciferase reporter assay, qRT-PCR, Western blot; PMID 26194885
- Spi1 (Spi-1 proto-oncogene): Luciferase reporter assay, qRT-PCR, Western blot; PMID 21163928
- Errfi1 (ERBB receptor feedback inhibitor 1): Luciferase reporter assay, Western blot; PMID 26361793
- Pik3r2 (phosphoinositide-3-kinase regulatory subunit 2): Luciferase reporter assay, Western blot (site GCAGGUUUUGUACGGUACGU); Luciferase reporter assay, Western blot; PMID 18987025, 20216554
- Irs1 (insulin receptor substrate 1): Luciferase reporter assay (site UCCUCAUCAGUAGAUGGUACCAU); PMID 24749062
- Fzd7 (frizzled class receptor 7): Luciferase reporter assay, Western blot; PMID 26361793
- Dnmt1 (DNA methyltransferase 1): Immunohistochemistry, Western blot; PMID 27279901
- Runx1 (runt related transcription factor 1): Luciferase reporter assay, qRT-PCR, Western blot; PMID 21163928
- Hoxa9 (homeobox A9): Western blot, FACS (site CAUGUACCUCACGGUACGA, CAUGUACCUCACGAUAUGA); PMID 18474618
- Adam9 (ADAM metallopeptidase domain 9): Immunohistochemistry, Western blot; PMID 27618097
- Spred1 (sprouty protein with EVH-1 domain 1, related sequence): Luciferase reporter assay; Immunoblot, Luciferase reporter assay, Microarray, qRT-PCR; Luciferase reporter assay, Other, Immunoblot, Microarray, qRT-PCR; PMID 18987025, 26934179, 18694565
- Vegfa (vascular endothelial growth factor A): Immunohistochemistry, Western blot; PMID 27279901
- Tal1 (T cell acute lymphocytic leukemia 1): Luciferase reporter assay, qRT-PCR, Western blot; PMID 21163928

Weak evidence from HITS-CLIP, PMID 21258322 (1):
- Ston1 (stonin 1)

microRNA: mmu-miR-126a-3p
